Reaction: Undecaprenyl phosphate + UDP-N-acetylmuramoyl-L-alanyl-D-glutamyl-6-carboxy-L-lysyl-D-alanyl-D-alanine <-> UMP + Undecaprenyl-diphospho-N-acetylmuramoyl-L-alanyl-D-glutamyl-meso-2,6-diaminopimeloyl-D-alanyl-D-alanine (SABIO-RK)
Pathways: Metabolic pathways; Peptidoglycan biosynthesis
KEGG Reaction: R05630